Pathway figure: Metabolic control of macrophage activation
Paper: Metabolism Supports Macrophage Activation. P. Kent Langston, et al. Front Immunol. 2017;8:61. PMC5281575, F1
Automatic matches of the figure's words to Homo sapiens gene names (unchecked): TLR4, TNF, IL4R, STAT6, ACLY, IL4

Caption: Metabolic control of macrophage activation. (A,B) Metabolic signaling pathways are activated by polarizing signals to coordinate metabolic support of macrophage activation. Akt is activated by TBK/IKKe in LPS-stimulated dendritic cells (A), while IL-4R signaling impinges on PI3K to activate mTORC2, Akt, and mTORC1 in M(IL-4) macrophages (B). One consequence of LPS-mediated Akt activation is increased glucose oxidation. This supports production of phospholipids, which allows for expansion of the secretory compartment for elaboration of high levels of proinflammatory cytokines (A). In M(IL-4) macrophages, one consequence of Akt–mTORC1 activation is to increase Acly expression and activity. This enhances production of a cytosolic/nuclear pool of Ac-CoA, which regulates histone acetylation at a subset of IL-4-inducible genes (B). Note that this figure illustrates what is currently known regarding the major metabolic targets of Akt and mTOR in their control of M(LPS) and M(IL-4) activation, and that additional targets will undoubtedly emerge in future studies. (C,D) Metabolic reprograming regulates macrophages activation and function. (C) M(LPS) activation is associated with increased aerobic glycolysis to generate high levels of lactate and associated with pentose phosphate pathway (PPP) activity to make NADPH and nucleotides. Citrate is used for Ac-CoA and phospholipid production to support increased cytokine secretion and also gives rise to the antimicrobial species itaconate. Downregulation of isocitrate dehydrogenase expression (1) and inhibition of succinate dehydrogenase by itaconate (2) disrupt the TCA cycle in M(LPS) macrophages, requiring glutaminolysis and the arginosuccinate shunt (not shown) to provide α-ketoglutarate (AKG) and fumarate (fum) to replenish the cycle. (D) M(IL-4) activation is associated with increased utilization of glucose, fatty acids, and glutamine. Glucose goes to support N-glycosylation through UDP-GlcNAc. Multiple carbon substrates, including glucose, fatty acids, and glutamine, drive increased TCA cycle activity to boost histone acetylation. β-Oxidation is fueled by fatty acids that are either imported or synthesized de novo from glucose. Succ, succinate; OAA, oxaloacetate.
